2,4,6-trimethyl-tetracosanoate (cpd32587) in ModelSEED biochemistry

formula C27H53O2, charge -1, mass 409.714; SMILES CCCCCCCCCCCCCCCCCC[C@H](C)C[C@H](C)C[C@H](C)C(=O)[O-]; InChIKey CHPNWWIYWJBRKU-GSDHBNRESA-M

Synonyms: C27-mycolipanoate; C27-mycolipanoic acid

MetaCyc CPD-18583

Formed in:
- H2O + C27-Mycolipanoyl-MSL3 <=> H+ + ACP + 2,4,6-trimethyl-tetracosanoate (rxn46012, EC 3.1.2.M3)
Consumed in:
- ATP + CoA + 2,4,6-trimethyl-tetracosanoate <=> PPi + AMP + 2,4,6-trimethyl-tetracosyl-CoA (rxn42802, EC 6.2.1.M2)